Plata2010_P_falciparum_iTH366 (BioModels MODEL1007060000): Cofactors ShikimateBiosynthesis
Organism: Plasmodium falciparum
9 reactions and 4 genes.

- 4 amino 4 deoxychorismate => 4 Aminobenzoate + H_H + Pyruvate_C3H3O3 in the cytosol. aminodeoxychorismate_lyase (EC 4.1.3.38), encoded by PFI1100w.
- 3 Dehydroshikimate + H_H + Nicotinamide adenine dinucleotide phosphate reduced <=> NADP+ + Shikimate_C7H9O5 in the cytosol. shikimate_dehydrogenase (EC 1.1.1.25), no gene assigned.
- ATP_C10H12N5O13P3 + Shikimate_C7H9O5 => ADP_C10H12N5O10P2 + H_H + Shikimate 5 phosphate in the cytosol. shikimate_kinase (EC 2.7.1.71), encoded by PFB0280w.
- Phosphoenolpyruvate_C3H2O6P + Shikimate 5 phosphate <=> 5 O 1 Carboxyvinyl 3 phosphoshikimate + Phosphate_HO4P in the cytosol. 3-phosphoshikimate_1-carboxyvinyltransferase (EC 2.5.1.19), encoded by PFB0280w.
- 5 O 1 Carboxyvinyl 3 phosphoshikimate => chorismate_C10H8O6 + Phosphate_HO4P in the cytosol. chorismate_synthase (EC 4.2.3.5), encoded by PFF1105c.
- chorismate_C10H8O6 + L Glutamine => Anthranilate_C7H6NO2 + L Glutamate + H_H + Pyruvate_C3H3O3 in the cytosol. anthranilate_synthase (EC 4.1.3.27), encoded by MAL13P1_319.
- D Erythrose 4 phosphate + H2O_H2O + Phosphoenolpyruvate_C3H2O6P => 2 Dehydro 3 deoxy D arabino heptonate 7 phosphate + Phosphate_HO4P in the cytosol. 3-deoxy-7-phosphoheptulonate_synthase (EC 2.5.1.54), no gene assigned.
- 2 Dehydro 3 deoxy D arabino heptonate 7 phosphate => 3 Dehydroquinate + Phosphate_HO4P in the cytosol. 3-dehydroquinate_synthase (EC 4.2.3.4), no gene assigned.
- 3 Dehydroquinate => 3 Dehydroshikimate + H2O_H2O in the cytosol. 3-dehydroquinate_dehydratase (EC 4.2.1.10), no gene assigned.